A Single Cell Mathematical Model of the Ion Currents Underlying Sinoatrial Node Pacemaker Activity (CellML model, repository noroozbabaee/Du_IP3_2013)

Publication: PMID 8869126

This CellML model runs in COR and OpenCell to recreate the published results. The units have been checked and they are consistent.
ABSTRACT: The ionic currents underlying autorhythmicity of the mammalian sinoatrial node and their wider contribution to each phase of the action potential have been investigated in this study using a new single cell mathematical model. The new model provides a review and update of existing formulations of sinoatrial node membrane currents, derived from a wide range of electrophysiological data available in the literature. Simulations of spontaneous activity suggest that the dominant mechanism underlying pacemaker depolarisation is the inward background Na+ current, ib,Na. In contrast to previous models, the decay of the delayed rectifying K+ current, iK, was insignificant during this phase. Despite the presence of a pseudo-outward background current throughout the pacemaker range of potentials (Na-K pump+leak currents), the hyperpolarisation-activated current i(f) was not essential to pacemaker activity. A closer inspection of the current-voltage characteristics of the model revealed that the "instantaneous" time-independent current was inward for holding potentials in the pacemaker range, which rapidly became outward within 2 ms due to the inactivation of the L-type Ca2+ current, iCa,L. This suggests that reports in the literature in which the net background current is outward throughout the pacemaker range of potentials may be exaggerated. The magnitudes of the action potential overshoot and the maximum diastolic potential were determined largely by the reversal potentials of iCa,L and iK respectively. The action potential was sustained by the incomplete deactivation of iCa,L and the Na-Ca exchanger, iNaCa. Despite the incorporation of "square-root" activation by [K]o of all K+ currents, the model was unable to correctly simulate the response to elevated [K]o.
The original paper reference is cited below:
Ion Currents Underlying Sinoatrial Node Pacemaker Activity: A New Single Cell Mathematical Model, Socrates Dokos, Branko Celler, and Nigel Lovell, 1996, Theoretical Journal of Biology , 181, 245-272. PubMed ID: 8869126

Component vm
  values: v_m = -70.0328 voltage units, C_m = 25 capacitance units, I_clamp = 0 current units
  I_stim = {0 if time <= 19000; I_clamp if time > 19000 and time <= 21000; otherwise 0}
  d(v_m)/dtime = (-(I_Na + I_Ca + I_BK - I_stim)) / C_m
Component d_Na
  values: tau_d_Na = 10 time units, d_Na = 0
  d_inf_Na = 1 / (1 + exp((v_m + 7) / (-5)))
  d(d_Na)/dtime = (d_inf_Na - d_Na) / tau_d_Na
Component f_Na
  values: tau_f_Na = 110 time units, f_Na = 0.9998
  f_inf_Na = 1 / (1 + exp((v_m + 37.4) / 4))
  d(f_Na)/dtime = (f_inf_Na - f_Na) / tau_f_Na
Component i_Na
  values: E_Na = 80 voltage units, G_Na = 8e+06 conductance units
  I_Na = G_Na * f_Na * d_Na * (v_m - E_Na)
Component d_BK
  d_BK = 1 / (1 + exp(v_m / (-17) - 2 * ln(Ca_c / 0.001)))
Component i_BK
  values: E_K = -72 voltage units, G_max_BK = 1.2e+06 conductance units
  I_BK = G_max_BK * d_BK * (v_m - E_K)
Component i_Ca
  values: E_Ca = -20 voltage units, G_MCa = 4e+06 conductance units, q = 4, k_Ca = 1.4 millimolar
  G_Ca = G_MCa * Ca_c^q / (k_Ca^q + Ca_c^q)
  I_Ca = G_Ca * (v_m - E_Ca)
Component ca
  values: Ca_c = 0.38498 millimolar, Ca_s = 2.46238 millimolar, IP_3 = 0.4778 millimolar, V_0 = 0.00022 millimolar per time units, V_1 = 0.2266 per time units, v_m2 = 0.00334 millimolar per time units, n = 2, k_2 = 1 millimolar, v_m3 = 0.044 millimolar per time units, w = 4, k_a = 1 millimolar, m = 4, k_r = 2 millimolar, o = 4, k_p = 0.65 millimolar, k_f = 6e-05 per time units, K = 0.00066 per time units, beta = 6.2e-05 millimolar per time units, eta = 0.00015 per time units, v_m4 = 0.00016 millimolar per time units, k_4 = 0.5 millimolar, u = 0.05, P_MV = 0.32 millimolar per time units, k_v = -60 voltage units, r = 8
  V_in = V_0 + V_1 * IP_3
  V_2 = v_m2 * Ca_c^n / (k_2^n + Ca_c^n)
  V_3 = v_m3 * Ca_c^w / (k_a^w + Ca_c^w) * Ca_s^m / (k_r^m + Ca_s^m) * IP_3^o / (k_p^o + IP_3^o)
  d(IP_3)/dtime = beta - eta * IP_3 - v_m4 * IP_3^u / (k_4^u + IP_3^u) + P_MV * v_m^r / (k_v^r + v_m^r)
  d(Ca_s)/dtime = V_2 - V_3 - k_f * Ca_s
  d(Ca_c)/dtime = V_in - V_2 + V_3 + k_f * Ca_s - K * Ca_c